D-alanine biosynthesis in Aquifex pyrophilus

Class: Amino-acid biosynthesis

Sub-pathway: D-alanine from L-alanine
Step 1 of 1: Alanine racemase, gene alr, UniProt Q9RER4, EC 5.1.1.1
  L-alanine = D-alanine [RHEA:20249]
  Cofactors: pyridoxal 5'-phosphate
  Function: Catalyzes the interconversion of L-alanine and D-alanine.
  Evidence for the pathway: experimental
